A biochemical reaction

## Equation
D-glycero-beta-D-manno-Heptose 1,7-bisphosphate + H2O <=> D-glycero-beta-D-manno-Heptose 1-phosphate + Orthophosphate

## Compounds
  H2O (C00001, H2O)
  Orthophosphate (C00009, H3PO4)
  D-glycero-beta-D-manno-Heptose 1-phosphate (C07838, C7H15O10P)
  D-glycero-beta-D-manno-Heptose 1,7-bisphosphate (C11472, C7H16O13P2)

## Substrate-product pairs
  D-glycero-beta-D-manno-Heptose 1-phosphate / D-glycero-beta-D-manno-Heptose 1,7-bisphosphate (RC00017)

## Pathways
  Biosynthesis of various nucleotide sugars (map00541)
  Metabolic pathways (map01100)
  Biosynthesis of nucleotide sugars (map01250)

## Modules
  ADP-LDmanHep biosynthesis, sedoheptulose-7P => ADP-LDmanHep (M00064)

Name of this reaction: D-glycero-beta-D-manno-heptose 1,7-bisphosphate 7-phosphohydrolase
KEGG reaction R05647

## Enzymes
  D-glycero-beta-D-manno-heptose 1,7-bisphosphate 7-phosphatase (EC 3.1.3.82)

## Orthologs
  D-glycero-D-manno-heptose 1,7-bisphosphate phosphatase (gmhB, K03273): E. coli gmhB

## Cross-references
  RHEA: 28521
